A compound

## Properties
Formula: C19H35N3O5
Exact mass: 385.2577
Mol weight: 385.50

This compound is Actinonin.
KEGG compound C12056

## Cross-references
CAS: 13434-13-4
PubChem: 14211
ChEBI: 41045
KNApSAcK: C00017730
PDB-CCD: BB2[PDBj]
J-GLOBAL: J81.901H
